# (2,3-Dihydroxybenzoyl)adenylate + Aryl-carrier protein <=> AMP + 2,3-Dihydroxybenzoyl-[aryl-carrier protein]
KEGG reaction R12776

[Equation]
(2,3-Dihydroxybenzoyl)adenylate + Aryl-carrier protein <=> AMP + 2,3-Dihydroxybenzoyl-[aryl-carrier protein]

[Compounds]
AMP (C00020, C10H14N5O7P)
(2,3-Dihydroxybenzoyl)adenylate (C04030, C17H18N5O10P)
Aryl-carrier protein (C20665, HSR)
2,3-Dihydroxybenzoyl-[aryl-carrier protein] (C22408, C7H5O3SR)

[Enzymes]
2,3-dihydroxybenzoate---[aryl-carrier protein] ligase (EC 6.2.1.71)

[Comment]
the second step of two-step reaction (see R12777, R01504+R12776)

[Cross-references]
RHEA: 48607
